Pathway: (S)-allantoin degradation
Organism: Brucella melitensis biotype 2 (strain ATCC 23457)

Class: Nitrogen metabolism

Member: Ureidoglycolate lyase, gene allA (BMEA_A0543), UniProt C0RHL3, EC 4.3.2.3
  (S)-ureidoglycolate = urea + glyoxylate [RHEA:11304]
  Cofactors: Ni(2+)
  Function: Catalyzes the catabolism of the allantoin degradation intermediate (S)-ureidoglycolate, generating urea and glyoxylate. Involved in the utilization of allantoin as nitrogen source.
  Evidence for the pathway: by sequence model
